Organism: Homo sapiens

Ligands in cell-cell communication lists:
1. AIMP1 (Aminoacyl tRNA synthase complex-interacting multifunctional protein 1): listed by NicheNet v1; predicted

Receptor: AMOT
Protein name: Angiomotin